Transport systems of one family in the Transporter Classification Database (Holins).

LrgA holin-like protein (Bayles, 2003; Yang et al., 2005; Ranjit et al. 2011). Functions in biofilm formation (Ranjit et al. 2011). Calcium-chelating alizarin and other anthraquinones inhibit biofilm formation and modulate the expression of the cid/lrg genes (encoding the holin/antiholin system) (Lee et al. 2016). CidA and LrgA function as holins to support endolysin-induced lysis, and the lrgAB operon also facilitates pyruvate uptake during microaerobic and anaerobic growth (Laabei and Duggan 2022). The Staphylococcus aureus CidA and LrgA proteins are functional holins involved in the transport of by-products of carbohydrate metabolism (Endres et al. 2022).
Example: LrgA of Staphylococcus aureus (147 aas; gbU52961) [Bacteria]
Substrates: metabolite
Protein: lrgA (P72358) - Antiholin-like protein LrgA - Staphylococcus aureus (strain NCTC 8325 / PS 47) - 4 TMS - Cell membrane / Multi-pass membrane protein
PMIDs: 8824633, 10714982, 12670989, 14617136

Holin, CidA (Bayles, 2003; Yang et al., 2005; Ranjit et al. 2011). Functions in biofilm formation in part by mediating release of cytoplasmic DNA during cell lysis to contribute to the biofilm matrix (Ranjit et al. 2011; Fischer et al. 2013). This protein contributes to cell lysis of dying cells (Patton et al. 2005). Calcium-chelating alizarin and other anthraquinones inhibit biofilm formation and modulate the expression of the cid/lrg genes (encoding the holin/antiholin system) (Lee et al. 2016). CidA and LrgA function as holins to support endolysin-induced lysis, and the lrgAB operon also facilitates pyruvate uptake during microaerobic and anaerobic growth (Laabei and Duggan 2022). The Staphylococcus aureus CidA and LrgA proteins are functional holins involved in the transport of by-products of carbohydrate metabolism (Endres et al. 2022).
Example: CidA of Staphylococcus aureus (P60646) [Bacteria]
Substrates: metabolite
Protein: cidA (P60646) - Holin-like protein CidA - Staphylococcus aureus (strain N315) - 4 TMS - Cell membrane / Multi-pass membrane protein
PMIDs: 11418146

Marine hydrolase exporter (MHE) (Desvaux et al. 2005).
Example: MHE of Fusobacterium mortiferum (C3WD05) [Bacteria]
Protein: C3WD05 - Murein hydrolase exporter - Fusobacterium mortiferum ATCC 9817 - 3 TMS

4 TMS LrgA putative holin/anti-holin. This protein has also been suggested to be a component of a 3-hydroxypropionate exporter, functioning together with YohK (TC# 2.A.1.122.1.1) (Nguyen-Vo et al. 2020).
Example: LrgA of E. coli (F4V3T5) [Bacteria]
Protein: F4V3T5 - UPF0299 membrane protein yohJ - Escherichia coli TA280 - 4 TMS - Cell membrane / Multi-pass membrane protein

4 TMS murein hydrolase exporter, LrgA-like protein
Example: LrgA-like protein of Thermococcus gammatolerans (C5A1Q2) [Archaea]
Protein: C5A1Q2 - Murein hydrolase exporter, putative lrgA-like protein (LrgA) - Thermococcus gammatolerans (strain DSM 15229 / JCM 11827 / EJ3) - 4 TMS
PMIDs: 19558674

4 TMS Hypothetical protein (HP)
Example: HP of Pyrococcus furiosus (Q8TZY1) [Archaea]
Protein: Q8TZY1 - Putative uncharacterized protein - Pyrococcus furiosus (strain ATCC 43587 / DSM 3638 / JCM 8422 / Vc1) - 3 TMS
PMIDs: 10430560

4 TMS LrgA-like protein
Example: LrgA-like protein of Chloroflexus aggregans (B8GAY6) [Bacteria]
Protein: B8GAY6 - LrgA family protein - Chloroflexus aggregans (strain MD-66 / DSM 9485) - 3 TMS

4 TMS holin protein
Example: Holin of Pediococcus acidilactici (D2EIF4) [Archaea]
Protein: D2EIF4 - Holin protein - Pediococcus acidilactici 7_4 - 4 TMS

CidA holin-like protein
Example: CidA of E. coli (E7UC95) [proteobacteria]
Protein: E7UC95 - Holin-like protein CidA - Escherichia coli WV_060327 - 4 TMS

LrgA holin, involved in biofilm formation, oxidative stress and competence for DNA transfer. Regulated at the transcriptional level by the two component regulatory system, LytST (Ahn et al. 2012).
Example: LrgA of Streptococcus mutants [Firmicutes]
Protein: I6TP65 - LrgA family protein - Streptococcus mutans GS-5 - 4 TMS

LrgA-type holin of 136 aas and 4 TMSs
Example: Putative holin of Deinococcus deserti [Deinococcus/Thermus]
Protein: C1CVJ8 - Putative Holin protein LrgA; putative membrane protein - Deinococcus deserti (strain VCD115 / DSM 17065 / LMG 22923) - 4 TMS

LrgA family holin of 118 aas and 4 TMSs
Example: Holin of Bacillus toyonensis [Firmicutes]
Protein: U5ZMU0 - Holin-like protein 1 - Bacillus toyonensis BCT-7112 - 4 TMS

Holin of 114 aas and 3 TMSs
Example: Holin of Capnocytophaga ochracea [Bacteroidetes]
Protein: C7M4K8 - LrgA family protein - Capnocytophaga ochracea (strain ATCC 27872 / DSM 7271 / JCM 12966 / VPI 2845) - 3 TMS

LrgA family holin of 129 aas and 4 TMSs
Example: Holin of Exiguobacterium sibiricum [Firmicutes]
Protein: B1YMD9 - LrgA family protein - Exiguobacterium sibiricum (strain DSM 17290 / JCM 13490 / 255-15) - 4 TMS - Cell membrane / Multi-pass membrane protein

LrgA paralogue of 120 aas
Example: LrgA of Streptococcus mutans [Firmicutes]
Protein: I6T8M5 - Putative murein hydrolase regulator LrgA - Streptococcus mutans GS-5 - 3 TMS

Putative holin of 128 aas and 4 TMSs, CidA or YwbH. Functions in acetic acid promotion of biofilm formation (Chen et al. 2015). Increases the activity of extracellular murein hydrolases probably by mediating their export via hole formation. May be inhibited by LrgB/YwbG (2.A.122.1.5).
Example: CidA of Bacillus subtilis
Substrates: acetic acid
Protein: cidA (P39591) - Holin-like protein CidA - Bacillus subtilis (strain 168) - 4 TMS - Cell membrane / Multi-pass membrane protein

Putative holin (or anti-holin) of 146 aas and 4 TMSs, YsbA or LrgA. YsbA is important for acetic acid induced biofilm formation (Chen et al. 2015) and for pyruvate utilization (van den Esker et al. 2016). van den Esker et al. 2016 proposed that YsbA is a pyruvate transporter. Thus, there is some question about the function of this protein and other members of this family.
Example: YsbA of Bacillus subtilis
Substrates: acetic acid
Protein: lrgA (P94515) - Antiholin-like protein LrgA - Bacillus subtilis (strain 168) - 4 TMS - Cell membrane / Multi-pass membrane protein

Putative archaeal holin of 145 aas and 4 TMSs
Example: Putative holin of Methanocaldococcus (Methanococcus) vulcanius [Euryarchaea]
Protein: C9RFW8 - Putative uncharacterized protein - Methanocaldococcus vulcanius (strain ATCC 700851 / DSM 12094 / M7) - 4 TMS

Putative archaeal holin of 145 aas and 4 TMSs
Example: Holin of Methanocaldococcus vulcanius [Euryarchaea]
Protein: C9RG44 - Putative uncharacterized protein - Methanocaldococcus vulcanius (strain ATCC 700851 / DSM 12094 / M7) - 4 TMS

Putative holin of 194 aas and 5 TMSs
Example: Putative holin of Methanocaldococcus sp. [Euryarchaea]
Protein: D3S646 - Putative uncharacterized protein - Methanocaldococcus sp. (strain FS406-22) - 5 TMS

This is The CidA/LrgA Holin (CidA/LrgA Holin) Family (TC 1.E.14).